Curated chemical-gene interactions, Comparative Toxicogenomics Database
Organism: Mus musculus

Interactions in context:
- [9,10-Dimethyl-1,2-benzanthracene co-treated with the compound] results in decreased expression of and results in decreased activity of SOD2 protein (PMID 22009531)
- [9,10-Dimethyl-1,2-benzanthracene co-treated with the compound] results in decreased expression of SOD2 mRNA (PMID 22009531)
- [9,10-Dimethyl-1,2-benzanthracene co-treated with the compound] results in increased activity of TRP53 protein (PMID 22009531)

Compound: 12-O-tetradecanoylphorbol-1,3-acetate (MeSH C554292)
